Organism: Burkholderia mallei ATCC 23344
Source: RegPrecise 3
Regulator type: RNA regulatory element
Size: 1 genes in 1 operons
Method: comparative genomics reconstruction; positions are relative to the first gene's start codon

Regulated operons:
- COG2119. Element: CGCTCCTCATTGGGG... at -212 (score 35.6). Genes: COG2119 (BMA0464): Probable transmembrane protein.

Regulon: yybP-ykoY regulon
Regulator family: RF00080
Regulog: yybP-ykoY - Burkholderia
